Equation: (6aS,11aS)-2-dimethylallyl-3,6a,9-trihydroxypterocarpan + reduced [NADPH--hemoprotein reductase] + O2 = glyceollin III + oxidized [NADPH--hemoprotein reductase] + 2 H2O + H(+)
Left side:
- (6aS,11aS)-2-dimethylallyl-3,6a,9-trihydroxypterocarpan: CHEBI:50118; formula C20H20O5, charge 0; SMILES CC(C)=CCc1cc2c(cc1O)OC[C@@]1(O)c3ccc(O)cc3O[C@@H]21
- reduced [NADPH--hemoprotein reductase]: GENERIC:11964; reactive part FMNH2 (CHEBI:57618)
- O2 [dioxygen]: CHEBI:15379; formula O2, charge 0; SMILES O=O
Right side:
- glyceollin III: CHEBI:52086; formula C20H18O5, charge 0; SMILES C=C(C)[C@@H]1Cc2cc3c(cc2O1)OC[C@@]1(O)c2ccc(O)cc2O[C@@H]31
- oxidized [NADPH--hemoprotein reductase]: GENERIC:11965; reactive part FMN (CHEBI:58210)
- H(+) [hydron]: CHEBI:15378; formula H, charge 1; SMILES [H+]
- 2 x H2O [water]: CHEBI:15377; formula H2O, charge 0; SMILES O
Reaction SMILES (left to right): [H][C@@]12OC3=CC(O)=CC=C3[C@]1(O)COC1=C2\C=C(CC=C(C)C)/C(O)=C\1.CC1=C(C)C=C2C(=C1)NC1=C(NC(=O)NC1=O)N2C[C@H](O)[C@H](O)[C@H](O)COP(=O)([O-])[O-].O=O>>[H][C@@]12OC3=C(C=CC(O)=C3)[C@]1(O)COC1=CC3=C(C=C12)C[C@@H](C(=C)C)O3.CC1=C(C)C=C2C(=C1)/N=C1/C(=O)[N-]C(=O)N=C1N2C[C@H](O)[C@H](O)[C@H](O)COP(=O)([O-])[O-].[H]O[H].[H]O[H].[H+]
Status: approved, chemically balanced.

Literature: PMID:3369863

Enzyme classification: EC 1.14.14.135, glyceollin synthase
Gene Ontology function: GO:0033769 glyceollin synthase activity
Cross-references: MetaCyc RXN-4513; KEGG R07196
Rhea entry RHEA:26051.
